Repellent surface layer

Organism: Bacillus subtilis 168
Source: SubtiWiki functional category

Genes and their functions:
- bslA (BSU_31080): biofilm formation, control of entry into sporulation via the phosphorelay
   product: biofilm surface layer, inhibitor of kinA autophosphorylation
   reaction: inhibits kinA autophophorylation [PMID 23335417]; contributes to the surface stiffness and increases the surface roughness of NCIB 3610 bioflms [PMID 26873313]
   localization: extracellular (signal peptide) [PMID 18957862]; biofilm matrix in an extracellular polysaccharide-dependent manner [PMID 22571672]; forms a layer on the biofilm surface [PMID 22571672]

Parent categories: Lifestyles > Exponential and early post-exponential lifestyles > Biofilm formation
